Phlorhizin
Mus musculus, Comparative Toxicogenomics Database, MeSH D010695

Phlorhizin results in decreased expression of mRNA:
- Abat, Acaa2, Acad8, Acad9, Acadl, Acadm, Acat1, Aco1, Acox1, Acox2, Acsl1, Adh5, Adhfe1, Akr1a1, Aldh1a7, Aldh2, Aldh3a2, Aldh4a1, Aldh6a1, Aldh7a1, Anapc2, Anapc5, Aox1, Aox3, App, Atp5f1a, Auh, Bag1, Bckdhb, Cct7, Clybl, Cox15, Cox17, Cox8a, Cpt2, Crebbp, Cs, Cul1, Cyb5r3, Cyp1a2, CYP2B6, Cyp2d13, Cyp2j5, CYP3A7, CYP4F12, Dhrs4, Dld, Dnaja2, Dnaja3, Dnajb1, Dnajb4, Dnajc1, Dnajc13, Dnajc19, Dnajc3, Dnajc5, Echs1, Ep300, Ephx1, Fbxw7, fh, Fkbp5, Fmo1, Gclc, Gclm, Glrx2, Gpd2, Gsta4, Gsta5, Gstk1, Gstm1, Gstm5, Gstt1, GSTT2B, Hacd3, Herpud1, Hibadh, Hmgcs1, Hsd17b10, Hsd17b4, Hsp90aa1, Hsp90ab1, Hspa13, Hspa9, Hspb8, Hspd1, Hspe1, Htra2, Idh3a, Idh3b, Idh3g, Ivd, Junb, Kras, Maf, Mafg, Maob, Map3k7, Mapk9, Mccc2, Mdm2, Med20, Mmut, Ndufa3, Ndufaf1, Ndufb6, Ndufs1, Ndufs4, Ndufs5, Nedd4, Nfe2l2, Nras, Ogdh, pc, Pcca, Pck1, Pecr, Pik3c2a, Pik3c3, Prdx5, Prkci, Prkd3, Psma4, Psmb2, Psmc1, Psmc4, Psmc6, Psmd10, Psmd12, Psmd14, Psmd4, Psmd7, Psmd9, Raf1, Sdha, Sds, Sod2, Stip1, Sucla2, Suclg2, Sugt1, Txn1, Ubc, Ube2b, Ube2f, Ube2h, Ube2i, Ube2l3, Ube2n, Ube2r2 (PMID 22538082)
- Ube2v2, Uchl3, Uchl5, Uqcrc2, Usp14, Usp24, Usp33, Usp45, Usp46, Usp7, Usp9x, Xiap (PMID 22538082)
- Atf3, Cpt1a, Fas, Gpx1, Hmox1, Id1, S100a6 (PMID 16123366)

Phlorhizin results in increased expression of mRNA:
- Acaa1a, Actb, Akr7a5, Aldh2, Aph1b, Atp5f1c, B2m, Birc6, Cat, Cox7c, CYP2D6, CYP3A7, CYP4A11, Dnajb1, Dnajb6, Dnajc14, Dnajc4, Fis1, Gpx7, Gstm2, Gstm4, Gstm5, Gstp1, Gstt1, Hadhb, Hras, Hspa5, Hspa8, Hspb1, Idh2, Jund, Keap1, Map2k2, Map2k6, Map2k7, Mapk3, Mgst1, Ndufa12, Ndufa2, Ndufa7, Ndufab1, Ndufs8, Park7, Pecr, Pink1, Prdx1, Prkch, Psmb1, Psmc4, Psmd6, Rdh14, Sdhb, Slc35a2, Sod1, Txn1, Txn2, Ubb, Ube2m, Ube2q1, Ube4a, Ubr2, Usp1, Usp19, Usp4 (PMID 22538082)
- Atp2a2, Gpd2, Kcnj11, Neurod1, Nkx6-1, Pcx, Slc2a2 (PMID 16123366)

Phlorhizin results in decreased activity of protein:
- Slc5a1 (PMID 12927799)

Interactions in context:
- bisphenol A diglycidyl ether affects the reaction [[cobaltous chloride co-treated with Phlorhizin] affects the expression of ADIPOQ mRNA] (PMID 32408695)
- bisphenol A diglycidyl ether affects the reaction [[lipopolysaccharide, E coli O55-B5 co-treated with Phlorhizin] affects the expression of ADIPOQ mRNA] (PMID 32408695)
- [cobaltous chloride co-treated with Phlorhizin] affects the expression of ADIPOQ mRNA (PMID 32408695)
- [lipopolysaccharide, E coli O55-B5 co-treated with Phlorhizin] affects the expression of ADIPOQ mRNA (PMID 32408695)
- [bisphenol A diglycidyl ether co-treated with Phlorhizin] promotes the reaction [[cobaltous chloride co-treated with lipopolysaccharide, E coli O55-B5] results in increased expression of BAD protein] (PMID 32408695)
- [bisphenol A diglycidyl ether co-treated with Phlorhizin] promotes the reaction [[cobaltous chloride co-treated with lipopolysaccharide, E coli O55-B5] results in decreased expression of BCL2L1 protein] (PMID 32408695)
- bisphenol A diglycidyl ether affects the reaction [[cobaltous chloride co-treated with Phlorhizin] affects the expression of CCL2 mRNA] (PMID 32408695)
- bisphenol A diglycidyl ether affects the reaction [[lipopolysaccharide, E coli O55-B5 co-treated with Phlorhizin] affects the expression of CCL2 mRNA] (PMID 32408695)
- [cobaltous chloride co-treated with Phlorhizin] affects the expression of CCL2 mRNA (PMID 32408695)
- [lipopolysaccharide, E coli O55-B5 co-treated with Phlorhizin] affects the expression of CCL2 mRNA (PMID 32408695)
- bisphenol A diglycidyl ether affects the reaction [[cobaltous chloride co-treated with Phlorhizin] affects the expression of IL1B mRNA] (PMID 32408695)
- [cobaltous chloride co-treated with Phlorhizin] affects the expression of IL1B mRNA (PMID 32408695)
- [lipopolysaccharide, E coli O55-B5 co-treated with Phlorhizin] affects the expression of IL1B mRNA (PMID 32408695)
- bisphenol A diglycidyl ether affects the reaction [[cobaltous chloride co-treated with Phlorhizin] affects the expression of IL6 mRNA] (PMID 32408695)
- bisphenol A diglycidyl ether affects the reaction [[lipopolysaccharide, E coli O55-B5 co-treated with Phlorhizin] affects the expression of IL6 mRNA] (PMID 32408695)
- [cobaltous chloride co-treated with Phlorhizin] affects the expression of IL6 mRNA (PMID 32408695)
- [lipopolysaccharide, E coli O55-B5 co-treated with Phlorhizin] affects the expression of IL6 mRNA (PMID 32408695)
- bisphenol A diglycidyl ether affects the reaction [[cobaltous chloride co-treated with Phlorhizin] affects the expression of LEP mRNA] (PMID 32408695)
- [bisphenol A diglycidyl ether co-treated with lipopolysaccharide, E coli O55-B5 co-treated with Phlorhizin] affects the expression of LEP mRNA (PMID 32408695)
- [cobaltous chloride co-treated with Phlorhizin] affects the expression of LEP mRNA (PMID 32408695)
- [Phlorhizin co-treated with bisphenol A diglycidyl ether co-treated with cobaltous chloride] affects the expression of NFKB1 mRNA (PMID 32408695)
- [Phlorhizin results in decreased activity of SLC5A1 protein] which results in decreased uptake of Glucose (PMID 12927799)
- bisphenol A diglycidyl ether affects the reaction [[cobaltous chloride co-treated with lipopolysaccharide, E coli O55-B5 co-treated with Phlorhizin] results in increased expression of VEGFA mRNA] (PMID 32408695)
- bisphenol A diglycidyl ether affects the reaction [[cobaltous chloride co-treated with Phlorhizin] affects the expression of VEGFA mRNA] (PMID 32408695)
- [cobaltous chloride co-treated with lipopolysaccharide, E coli O55-B5 co-treated with Phlorhizin] results in increased expression of VEGFA mRNA (PMID 32408695)
- [cobaltous chloride co-treated with Phlorhizin] affects the expression of VEGFA mRNA (PMID 32408695)
